Curated chemical-gene interactions, Comparative Toxicogenomics Database
Organism: Cavia

The compound binds to protein:
- SIGMAR1 (PMID 21229979)

Interactions in context:
- 1-cyclohexyl-4-(3-(5-methoxy-1,2,3,4-tetrahydronaphthalen-1-yl)-n-propyl)piperazine inhibits the reaction [the compound binds to SIGMAR1 protein] (PMID 21229979)
- PB28 compound inhibits the reaction [the compound binds to SIGMAR1 protein] (PMID 21229979)

Compound: Pentazocine (MeSH D010423)
